One subsystem of iEC1368_DH5a, a genome-scale metabolic model of Escherichia coli DH5[alpha]: 1 reaction and 1 gene.
The model file names no subsystems; reactions are grouped by the subsystem or pathway that their identifiers have in BiGG, VMH, KEGG or MetaCyc, so a group may be only a fragment of its pathway.

- ATP + H2O + Selenide => AMP + Phosphate + Selenophosphate in the cytosol. Selenophosphate synthase (EC 2.7.9.3), encoded by SelD [locus_622].

Subsystem: Selenoamino acid metabolism